Perindopril Action Pathway
Source: PathBank, through Pathway Commons. Organism: Homo sapiens.
Genes (2): ACE, REN
Small molecules (5): Angiotensin I; Ile(5)-angiotensin II; Perindoprilat; Perindoprilat glucuronide; perindopril
These relations were computed from reaction records, so a cited paper may support only one of the underlying steps.

Network:
REN catalyses a step that precedes the step catalysed by ACE.
Angiotensin I is consumed under control of ACE.
Perindoprilat is used to produce Perindoprilat glucuronide.
Angiotensin I is used to produce Ile(5)-angiotensin II.
perindopril is used to produce Perindoprilat.
ACE controls production of Ile(5)-angiotensin II.
REN controls production of Angiotensin I.